MNXR178404: RXN0-2841.c

Reaction: 3-(3-hydroxyphenyl)propanoate (MNXM1634) + G6201-MONOMER (MNXM521718) = MONOMER0-1441 (MNXM570850)
Not balanced or not checked.

The same reaction in each source database:
- ModelSEED rxn28631 (RXN0-2841.c): Dihydro-3-coumaric acid + G6201-MONOMER = MONOMER0-1441
